germacrene A acid 8beta-hydroxylase / 8-epi-inunolide synthase
KEGG ortholog K23177
Symbol: CYP71BL6
EC: 1.14.14.168, 1.14.14.170

Functional classification
KEGG Orthology (KO) > Brite Hierarchies > Protein families: metabolism > Cytochrome P450
Enzymes > 1. Oxidoreductases > 1.14  Acting on paired donors, with incorporation or reduction of molecular oxygen > 1.14.14  With reduced flavin or flavoprotein as one donor, and incorporation of one atom of oxygen into the other donor > 1.14.14.168  germacrene A acid 8beta-hydroxylase
Enzymes > 1. Oxidoreductases > 1.14  Acting on paired donors, with incorporation or reduction of molecular oxygen > 1.14.14  With reduced flavin or flavoprotein as one donor, and incorporation of one atom of oxygen into the other donor > 1.14.14.170  8-epi-inunolide synthase
Cytochrome P450 > Cytochrome P450, plant type > CYP71 family

Cross-references
GO: 0102614

References
Gou J et al. Discovery of a non-stereoselective cytochrome P450 catalyzing either 8alpha- or 8beta-hydroxylation of germacrene A acid from the Chinese medicinal plant, Inula  hupehensis. Plant J 93:92-106 (2018) doi:10.1111/tpj.13760
